Pathway figure: Crosstalk and regulation of innate immune cells in the esophageal cancer tumor microenvironment
Paper: Innate Immune Cells in the Esophageal Tumor Microenvironment. Kele Cui, et al. Front Immunol. 2021;12:654731. PMC8113860, F3
Candidate Homo sapiens genes, from OCR of the figure and alias matching: SIRPA, HMGB1, CDH1, CD47, CCL20, CCL2, STAT3, CXCL9, CXCL10, IGFBP3, CXCL16, CXCL2, CXCL3

Caption: Crosstalk and regulation of innate immune cells in the esophageal cancer tumor microenvironment. Among the multiple innate immune cells involved in esophageal cancer progression, NK and γδT cells are active in the front line of anti-tumor defences with their powerful cytotoxicity. Mature dendritic cells (mDC) play vital roles in antitumour responses by boosting the function of CD8+ effector T cells, while chemoradiotherapy can promote DC maturity by increasing HMGB1 levels in the tumor microenvironment (TME). IL-17 derived from Th17 cells and MCs can activate CD169+ tumor infiltrating macrophages (TAMs) and effector CD8+ T cells, as well as recruit NK cells, CD1a+ immature DCs (iDC) and neutrophils (Neu) into the TME by stimulating cancer cells to release various chemokines, thereby exerting antitumour effects. Although the mechanism is unknown, eosinophils are also involved in the anti-tumor process. On the contrary, neutrophils can also promote tumor development by inhibiting NK cell function in response to IL-8, as well as by forming NETs after tumor-induced apoptosis. MCs can promote tumor cell growth through the TK1/mitogenic kinin pathway. Importantly, tumor cells can escape from innate immune surveillance by promoting TAM progression to a suppressive M2 phenotype, which inhibits CD8+ T cell function by transforming DCs into an immunosuppressive phenotype (isDC) and recruiting myeloid-derived suppressor cells to inhibit the cytotoxic effects of CD8+ T and NK cells.
